Bone Diseases, Developmental
Organism: Homo sapiens
Source: DisGeNet, disease

Members (27):
1. ABL1, AFF4, ANK1, BMPR1B, CBFB, CHRNG, CHUK, DLX5, GLB1, HOXD11, IFT80, IGF2, ITGB1BP1, KIF3A, MIR17HG, NANS, NIPBL, NPPC, PCSK5, RPS6KA3, SH3PXD2B, SLC26A2, SLC34A1, TGFB2, TMCO1, TRPS1, ZIC3